CHRNB2
Organism: Homo sapiens
Identifier: P17787
Protein name: Neuronal acetylcholine receptor subunit beta-2

Regulation collected from pathway and interaction resources:
SLURP1 (Secreted Ly-6/uPAR-related protein 1) acts on CHRNB2 [CellChatDB, Cellinker; PMID 29192197]
SLURP2 (Secreted Ly-6/uPAR domain-containing protein 2) acts on CHRNB2 [CellChatDB, Cellinker; PMID 27485575]
REST (RE1-silencing transcription factor) represses transcription of CHRNB2 [ENCODE-proximal, HOCOMOCO, JASPAR, PAZAR, ReMap, TFactS, DoRothEA confidence C; PMID 8790425]
Binding partners, no direction known: CHRNA4 [HINT, HPRD; PMID 12527804, 15944128, 27698419, 29720657, 32221310]; CHRNA5 [HINT, IntAct; PMID 33961781, 8663494]

Intercellular roles and location: cell surface, extracellular, intracellular, ion channel, plasma membrane, receptor, transmembrane, transporter